TMEM74 (Homo sapiens): relations recorded in Comparative Toxicogenomics Database
This database curates links between chemicals and genes. Its gene-to-gene pairs are inferred by rule, often only because both genes are linked to the same chemical, so the cited papers may not show a direct effect.

TMEM74 has its expression controlled by NOG [PMID 27188386].
TMEM74 is affected by 5-fluorouracil [PMID 16510598]; Copper [PMID 20971185]; aflatoxin B1 [PMID 20106945]; aldehyde [PMID 25014914]; all-trans-retinoic acid [PMID 21934132]; benzo[a]pyrene [PMID 27901495]; bis(2-ethylhexyl) phthalate [PMID 31163220]; bisphenol A [PMID 31601247]; butanal [PMID 26079696]; cyclosporin A [PMID 20106945, 27989131]; dorsomorphin [PMID 27188386]; entinostat [PMID 26272509, 27188386]; fulvestrant [PMID 31601247]; mercury dibromide [PMID 26272509, 27188386]; methotrexate [PMID 24449571]; methylmercury chloride [PMID 28001369]; p-chloromercuribenzoic acid [PMID 26272509, 27188386]; panobinostat [PMID 26272509, 27188386]; pentanal [PMID 26079696]; phenylmercury acetate [PMID 26272509, 27188386]; propanal [PMID 26079696]; sunitinib [PMID 31533062]; trichostatin A [PMID 24935251, 26272509, 27188386]; valproic acid [PMID 23179753, 24383497, 24935251, 25979313, 26272509, 27188386 and 2 more]; vorinostat [PMID 26272509, 27188386].